Scube3 (MGI:MGI:3045253)
GO-CAM causal activity model. Organism: Mus musculus.

Annotated activities:
- Scube3 acts causally upstream of or within positive regulation of smoothened signaling pathway [direct assay: PMID 25639508]